Pathway figure: HIV proteins in disrupting molecular and signaling pathways
Paper: Molecular, immunological and oncogenic mechanisms of cervical cancer mediated by HPV/HIV co-infection, clinical implication and management. Swase Dominic Terkimbi, et al. Infect Agent Cancer. 2026;21(NA). PMC12857027, F3
Automatic matches of the figure's words to Homo sapiens gene names (unchecked): CD4, MDM2, BAD

Caption: The role of HIV proteins in disrupting molecular and signaling pathways. The figure depicts how HIV and HPV activate complementary molecular pathways that collectively promote cervical carcinogenesis. HIV proteins particularly Tat, Nef, and Vpu downregulate CD4, stimulate PI3K/AKT, MAPK, and NF-κB signaling, and enhance transcriptional activity through Tat-mediated TAF recruitment. These effects reduce apoptosis, increase metabolic activation, and drive sustained IL-6 and TNF-α release. At the same time, HPV oncoproteins E6 and E7 inactivate the tumor suppressors p53 and Rb, leading to uncontrolled cell-cycle entry and impaired apoptotic responses
